Lansoprazole
Rattus norvegicus, Comparative Toxicogenomics Database, MeSH D064747

Lansoprazole results in increased expression of protein:
- Cyp2b1, Cyp2b2, Cyp2c6, Cyp4a1 (PMID 9152597)
- Cyp1a1, Cyp1a2 (PMID 14550749)
- Gast (PMID 11680587)
- Hmox1 (PMID 19628634)
- Lhb (PMID 7589908)
- Ptgs2 (PMID 12438555)

Lansoprazole results in decreased expression of mRNA:
- C1qa, C1qc, C4bpa, C4bpb, Cfi, Retsat, Serping1 (PMID 25626140)
- Cxcl1 (PMID 15334676)

Lansoprazole results in increased expression of mRNA:
- Cyp1a2, Ugt1a1, Ugt2b1 (PMID 25626140)
- Cyp1a1, Cyp2c6 (PMID 14550749)
- Hmox1 (PMID 19628634)
- Nfe2l2 (PMID 28412091)

Lansoprazole results in increased phosphorylation of protein:
- Mapk1, Mapk3, Nfe2l2 (PMID 19628634)

Lansoprazole results in decreased expression of protein:
- Cxcl1 (PMID 15334676)

Lansoprazole results in increased oxidation of protein:
- Keap1 (PMID 19628634)

Interactions in context:
- Lansoprazole inhibits the reaction [Diatrizoate Meglumine results in decreased expression of BCL2 mRNA] (PMID 28412091)
- Lansoprazole inhibits the reaction [Diatrizoate Meglumine results in increased expression of CASP3 mRNA] (PMID 28412091)
- Lansoprazole inhibits the reaction [Ethanol results in increased expression of CASP3 protein] (PMID 29339218)
- Lansoprazole inhibits the reaction [Ethanol results in decreased activity of CAT protein] (PMID 29339218)
- Lansoprazole inhibits the reaction [Indomethacin results in increased activity of CAT protein] (PMID 18726076)
- Lansoprazole inhibits the reaction [Indomethacin results in increased expression of CXCL1 mRNA] (PMID 16328016)
- Lansoprazole inhibits the reaction [Indomethacin results in increased expression of CXCL1 protein] (PMID 16328016)
- Lansoprazole inhibits the reaction [Ethanol results in increased expression of FAS protein] (PMID 29339218)
- Lansoprazole inhibits the reaction [Ethanol results in increased expression of FASLG protein] (PMID 29339218)
- Lansoprazole inhibits the reaction [Diatrizoate Meglumine results in increased expression of HMOX1 mRNA] (PMID 28412091)
- NFE2L2 mRNA affects the reaction [Lansoprazole results in increased expression of HMOX1 mRNA] (PMID 19628634)
- NFE2L2 mRNA affects the reaction [Lansoprazole results in increased expression of HMOX1 protein] (PMID 19628634)
- U 0126 inhibits the reaction [Lansoprazole results in increased expression of HMOX1 protein] (PMID 19628634)
- Lansoprazole inhibits the reaction [Ethanol results in decreased expression of IL10 protein] (PMID 29339218)
- Lansoprazole inhibits the reaction [Ethanol results in increased expression of IL1B protein] (PMID 29339218)
- Lansoprazole inhibits the reaction [Diatrizoate Meglumine results in increased expression of IL6 mRNA] (PMID 28412091)
- Lansoprazole inhibits the reaction [LHB protein results in increased abundance of Testosterone] (PMID 7589908)
- Lansoprazole inhibits the reaction [Indomethacin results in increased activity of MPO protein] (PMID 17151854, 17895592, 18726076)
- Lansoprazole inhibits the reaction [[Oxygen deficiency co-treated with Blood Glucose deficiency] results in increased expression of MPO protein] (PMID 24337826)
- Lansoprazole inhibits the reaction [Diatrizoate Meglumine results in increased expression of NFE2L2 mRNA] (PMID 28412091)
- Lansoprazole inhibits the reaction [Ethanol results in decreased expression of and results in increased phosphorylation of NFKBIA protein] (PMID 29339218)
- AG-041R inhibits the reaction [Lansoprazole results in increased expression of PTGS2 protein] (PMID 12438555)
- Lansoprazole inhibits the reaction [Ethanol results in decreased expression of and results in increased phosphorylation of RELA protein] (PMID 29339218)
- Lansoprazole inhibits the reaction [Ethanol results in increased expression of TNF protein] (PMID 29339218)
- Lansoprazole inhibits the reaction [Diatrizoate Meglumine results in increased expression of TP53 mRNA] (PMID 28412091)

Effects on cell and tissue processes:
- Lansoprazole results in decreased apoptotic DNA fragmentation, in Gastric Mucosa, Cells (PMID 12529378)
- Lansoprazole affects detection of oxidative stress, in Liver (PMID 24486436)
- Lansoprazole inhibits the reaction [Ethanol results in decreased glutathione biosynthetic process], in Stomach (PMID 29339218)
- Lansoprazole inhibits the reaction [[Oxygen deficiency co-treated with Blood Glucose deficiency] results in increased glutathione metabolic process], in Gastric Mucosa (PMID 24337826)
- Lansoprazole inhibits the reaction [[[Oxygen deficiency co-treated with Blood Glucose deficiency] results in increased glutathione metabolic process] which results in decreased abundance of Glutathione], in Gastric Mucosa (PMID 24337826)
- Lansoprazole inhibits the reaction [Ethanol results in increased leukocyte migration involved in inflammatory response], in Stomach (PMID 29339218)
- Lansoprazole inhibits the reaction [Ethanol results in increased lipid catabolic process], in Stomach (PMID 29339218)
- Lansoprazole results in decreased membrane lipid catabolic process, in Intestines (PMID 15334676)
- Lansoprazole inhibits the reaction [Ethanol results in decreased nitric oxide biosynthetic process], in Stomach (PMID 29339218)
- Lansoprazole inhibits the reaction [Ethanol results in decreased prostaglandin biosynthetic process], in Stomach (PMID 29339218)
- Lansoprazole affects response to xenobiotic stimulus, in Microsomes, Liver (PMID 39643151)
- [Lansoprazole affects response to xenobiotic stimulus] which affects the metabolism of Rivaroxaban, in Microsomes, Liver (PMID 39643151)
- Lansoprazole inhibits the reaction [Ethanol results in decreased superoxide dismutase activity], in Stomach (PMID 29339218)
